COQ6 (Homo sapiens): relations recorded in Recon X
The pairs below are inferred automatically from reactions and complexes. Any citations are for those, not for the pair itself.

COQ6 controls consumption of 2-decaprenyl-6-methoxyphenol [PMID 1965190, 7380842, 11051212].
COQ6 controls production of 2-decaprenyl-6-methoxy-1,4-benzoquinone [PMID 1965190, 7380842, 11051212].